VTN (Homo sapiens): relations recorded in Comparative Toxicogenomics Database
This database curates links between chemicals and genes. Its gene-to-gene pairs are inferred by rule, often only because both genes are linked to the same chemical, so the cited papers may not show a direct effect.

VTN changes the state of SERPINE1 [PMID 21280127, 21280128].
VTN has its expression controlled by BMP4 [PMID 34480604]; EGF [PMID 34480604]; FGF1 [PMID 34480604]; FGF2 [PMID 34480604]; HGF [PMID 34480604]; INHBA [PMID 34480604]; INS [PMID 28628672]; WNT3A [PMID 34480604].
VTN has its state changed by ABCG2 [PMID 23896426, 37660740]; ATOX1 [PMID 23896426, 32278528]; ATP7A [PMID 11350187, 14985339, 15467011, 15923132, 21336677, 23345593 and 5 more]; ATP7B [PMID 16549536, 23896426, 24368744, 24522273, 32278528]; CA1 [PMID 23720494, 23896426]; CLDN3 [PMID 23053666, 23896426]; CLDN4 [PMID 23053666, 23896426]; CXCL8 [PMID 25435355, 28238931]; EGF [PMID 1502195, 23896426]; ESR1 [PMID 23896426, 31689473]; FLOT1 [PMID 22669515, 25895662]; FLOT2 [PMID 22669515, 25895662]; GCLC [PMID 23896426]; HSPA1A [PMID 25435355, 31730894]; HSPA1B [PMID 16513158, 23896426]; IFNA1 [PMID 16005709, 23896426]; IFNA13 [PMID 16005709, 23896426]; IFNG [PMID 19306086, 23896426]; IL1A [PMID 1502195, 9278552, 23896426]; IL1B [PMID 1502195, 23896426]; IL6 [PMID 16513158, 20471814, 21333594, 23896426]; LEP [PMID 10965932, 23896426]; MCOLN1 [PMID 20864526, 23896426]; MIR182 [PMID 22045813, 23896426]; MIR183 [PMID 22045813, 23896426].
VTN has its state changed by MIR96 [PMID 22045813, 23896426]; MT1A [PMID 22995156, 23896426]; MT2A [PMID 20303360, 21328412, 23896426]; MTHFR [PMID 23896426, 24583748]; NBDY [PMID 23720494, 23896426]; NGB [PMID 19154338, 23896426]; PPCDC [PMID 23720494, 23896426]; PSEN1 [PMID 21239495, 23896426]; SCO1 [PMID 21563821, 23896426]; SCO2 [PMID 21563821, 23345593, 23896426]; SELENBP1 [PMID 23720494, 23896426]; SLC11A2 [PMID 12388109, 19306086, 22562489, 23896426, 28904291]; SLC30A1 [PMID 18615482, 23896426]; SLC30A2 [PMID 17065149, 17126599, 17349999, 19494234, 19496757, 23896426]; SLC30A3 [PMID 17349999, 23896426]; SLC30A5 [PMID 17234632, 23896426]; SLC30A8 [PMID 16984975, 23896426]; SLC31A1 [PMID 23896426, 25594011, 32278528]; SLC31A2 [PMID 23896426, 24522273]; SLC39A1 [PMID 11301334, 12888280, 14525987, 15322118, 17126599, 23896426 and 1 more]; SLC39A14 [PMID 23896426, 28904291]; SLC39A4 [PMID 12801924, 14709598, 15322118, 17126599, 17202136, 23896426]; SLC39A6 [PMID 12839489, 17126599, 18272141, 23896426]; SLC39A8 [PMID 18390834, 22345571, 23896426, 26102734, 34822840]; SLC47A1 [PMID 23896426, 27871888].
VTN has its state changed by SLC47A2 [PMID 23896426, 27871888]; SLC8A1 [PMID 10329968, 23896426]; SMIM1 [PMID 23720494, 23896426]; TNF [PMID 7532385, 16513158, 19306086, 22345571, 23896426]; TRPM7 [PMID 23896426, 30770447, 32080757]; TRPV5 [PMID 23896426, 23968883]; TRPV6 [PMID 21146870, 23896426, 23968883].
VTN is affected by (+)-catechin [PMID 24763279]; 17beta-estradiol [PMID 20226447]; 2,3,7,8-tetrachlorodibenzodioxine [PMID 12377990, 19692669, 34747641]; 2,3-dimethoxynaphthalene-1,4-dione [PMID 17547211]; 3-isobutyl-1-methyl-7H-xanthine [PMID 28628672]; BKM120 [PMID 36139627]; CGP 52608 [PMID 28238834]; CHIR 99021 [PMID 34480604]; Copper; L-ascorbic acid [PMID 34480604]; L-ascorbic acid 2-phosphate [PMID 34480604]; Mercury [PMID 17547211]; N-nitrosodimethylamine [PMID 17547211]; Niacin [PMID 20539903]; Nicotinic acid [PMID 20539903]; O-methyleugenol [PMID 32234424]; XAV939 [PMID 34480604]; Zinc deficiency [PMID 18356318]; afimoxifene [PMID 21233418]; aflatoxin B1 [PMID 20106945]; benzo[a]pyrene [PMID 25435355, 27901495, 32234424]; bis(2-ethylhexyl) phthalate [PMID 31163220]; bisphenol A [PMID 25181051, 27685785, 28628672, 30903817, 33376534, 34947998]; bisphenol F [PMID 28628672]; cadmium atom [PMID 22562489].
VTN is affected by cyclosporin A [PMID 20106945, 25562108, 27989131]; dexamethasone [PMID 28628672]; diazepam [PMID 19114084]; doxorubicin [PMID 29803840]; estrogen [PMID 21233418]; folic acid [PMID 21867686]; fonofos [PMID 22847954]; glycidyl methacrylate [PMID 36641056]; hydrogen peroxide [PMID 20044591]; indometacin [PMID 28628672]; menadione [PMID 20044591]; nickel atom; paracetamol [PMID 29067470]; parathion [PMID 22847954]; perfluorooctanoic acid [PMID 26879310]; progesterone [PMID 20226447]; quercetin [PMID 21632981]; silicon dioxide [PMID 25895662]; sodium arsenite [PMID 29301061, 37682722]; sotorasib [PMID 36139627]; succimer [PMID 26378955]; sulforaphane [PMID 31838189]; terbufos [PMID 22847954]; trametinib [PMID 36139627]; triclosan [PMID 30510588].
VTN is affected by troglitazone [PMID 19140230]; valproic acid [PMID 25979313, 29154799].
VTN is in a complex with ITGA5; ITGB3 [PMID 10835423]; RORA.